# yjdH

Organism: Bacillus subtilis 168
Source: DBTBS 4.1

Genes
Genes Synonyms Direction Genome position Function COG ID
yjdH
- 1277062..1277457

 

Operon evidence: Genome analysis
Reference: Kuwana R, et al. (2002)

Promoters

Binding factor Regulation Location Absolute position Binding seq.(cis-element) Experimental evidence
SigE Promoter ND ND ND Kuwana R, et al. (2002): SDS-PAGE, RG

Terminator

Terminator sequence Absolute position Position from stop codon Free energy [kcal/mol] Downstream of
CAGGAACAGAAAAACGGGTAGGGACACATTAACATCAGCATTTTCCTACCCGTTTTTGGTCTGGGCA
              >>>>>>>>>>                  <<<<<<<<<<
1276982..1277019
43..80
-16.1
yjdH
